Automatic matches of the figure's words to Homo sapiens gene names (unchecked): NDC1, FGF4, PPOX

Caption: Tocopherols and tocochromanol biosynthesis and α-tocopherol oxidation pathway in Arabidopsis. (A) Summary of tocopherols, plastoquinol, and plastochromanol pathways in Arabidopsis. The enzyme abbreviations were shown in red. HST, homogentisic acid solanesyl transferase; VTE, vitamin E synthesis; -PP, pyrophosphate; MPBQ, 2-methyl-6-phytyl-1,4-benzoquinone; DMPBQ, 2,3-dimethyl-6-phytyl-1,4-benzoquinone; MSBQ, 2-methyl-6-solanesyl-1,4-benzoquinol; PQH2, plastoquinol; PC8, plastochromanol. Adapted from Dellapenna and Kobayashi (), Eugeni Piller et al. (). (B) α-tocopherol recycling pathway in plants. The enzyme abbreviations were shown in red. LOO-, lipid peroxy radical; TC, tocopherol cyclase. Adapted from Dellapenna and Kobayashi (), Mene-Saffrane and Dellapenna (), Eugeni Piller et al. ().
Paper: Role of plastoglobules in metabolite repair in the tocopherol redox cycle. Lucia Eugeni Piller, et al. Front Plant Sci. 2014;5:298. PMC4071476, F1
Pathway figure: Tocopherols and tocochromanol biosynthesis and Alpha-tocopherol oxidation pathway in Arabidopsis
